Reaction: 2-oxoglutarate:[dihydrolipoyllysine-residue succinyltransferase]-lipoyllysine 2-oxidoreductase (decarboxylating, acceptor-succinylating)
KEGG reaction R01700

## Equation
2-Oxoglutarate + Enzyme N6-(lipoyl)lysine <=> [Dihydrolipoyllysine-residue succinyltransferase] S-succinyldihydrolipoyllysine + CO2

## Compounds
- CO2 (C00011, CO2)
- 2-Oxoglutarate (C00026, C5H6O5)
- Enzyme N6-(lipoyl)lysine (C15972, C8H14NOS2R)
- [Dihydrolipoyllysine-residue succinyltransferase] S-succinyldihydrolipoyllysine (C16254, C12H20NO4S2R)

## Substrate-product pairs
- Enzyme N6-(lipoyl)lysine / [Dihydrolipoyllysine-residue succinyltransferase] S-succinyldihydrolipoyllysine (RC00627)
- 2-Oxoglutarate / [Dihydrolipoyllysine-residue succinyltransferase] S-succinyldihydrolipoyllysine (RC02833)

## Modules
- Citrate cycle (TCA cycle, Krebs cycle) (M00009)
- Citrate cycle, second carbon oxidation, 2-oxoglutarate => oxaloacetate (M00011)

## Enzymes
- oxoglutarate dehydrogenase (succinyl-transferring) (EC 1.2.4.2)

## Orthologs
- 2-oxoglutarate dehydrogenase E1 component (OGDH, sucA, K00164): human OGDH, OGDHL; budding yeast KGD1; Arabidopsis AT3G55410, AT5G65750; E. coli sucA
- multifunctional 2-oxoglutarate metabolism enzyme (kgd, K01616)

## Comment
- 2-oxoglutarate dehydrogenase complex: 2-oxoglutarate dehydrogenase
- a part of multi-step reaction (see R08549, R01700+R02570+R07618)
- subsequently R02570
- TPP-dependent enzyme (see R00621+R03316)
